Reaction: H(+) + ADP-alpha-D-ribose 1''-phosphate = ADP-alpha-D-ribose 1'',2''-cyclic phosphate + H2O
Mass and charge balanced.
Compounds:
- H(+) (MNXM1; mnx:PROTON), H, charge 1, SMILES [H+]
- ADP-alpha-D-ribose 1''-phosphate (MNXM5039; chebi:58753), C15H20N5O17P3, charge -4, SMILES NC1=NC=NC2=C1N=CN2[C@@H]1O[C@H](COP(=O)([O-])OP(=O)([O-])OC[C@H]2O[C@H](OP(=O)([O-])[O-])[C@H](O)[C@@H]2O)[C@@H](O)[C@H]1O
- ADP-alpha-D-ribose 1'',2''-cyclic phosphate (MNXM6154; chebi:76596), C15H19N5O16P3, charge -3, SMILES NC1=NC=NC2=C1N=CN2[C@@H]1O[C@H](COP(=O)([O-])OP(=O)([O-])OC[C@H]2O[C@@H]3OP(=O)([O-])O[C@@H]3[C@@H]2O)[C@@H](O)[C@H]1O
- H2O (WATER; mnx:WATER), H2O, charge 0, SMILES [H]O[H]

The same reaction in each source database:
- MetaCyc: ADP ribose 1'',2''-cyclic phosphate + H2O => H+ + ADP ribose 1''-phosphate
- Rhea: ADP-alpha-D-ribose 1'',2''-cyclic phosphate + H2O = ADP-alpha-D-ribose 1''-phosphate + H(+)
- SABIO-RK: H2O + ADPribose 1'',2''-cyclic phosphate = ADPribose 1''-phosphate
- ModelSEED: H2O + ADP-ribose 1'',2''-phosphate = H+ + ADP ribose 1''-phosphate

Names: ADP-ribose 1",2"-cyclic phosphate 2''-phosphodiesterase; RXN-12055.c; RXN-12055.g
EC numbers: 3.1.4; 3.1.4.-
Source identifiers: MetaCyc RXN-12055, Rhea 72083, SABIO-RK 12162, ModelSEED rxn22364, ModelSEED rxn22365
MetaNetX MNXR117322
